SARM1
Organism: Homo sapiens

Complexes listed under this subunit:
1. SARM1 x2 [PDB; PDB:8d0i, PDB:8d0h, PDB:7cm6, PDB:8gni, PDB:8d0c, PDB:8gq5, PDB:7nal, PDB:7cm7]